1,2-di-(9Z-octadecenoyl)-sn-glycero-3-phosphoethanolamine + H2O = phosphoethanolamine + 1,2-di-(9Z-octadecenoyl)-sn-glycerol + H(+)
Rhea reaction RHEA:78955

Left side:
- 1,2-di-(9Z-octadecenoyl)-sn-glycero-3-phosphoethanolamine [1,2-dioleoyl-sn-glycero-3-phosphoethanolamine zwitterion]: CHEBI:74986; formula C41H78NO8P, charge 0; SMILES CCCCCCCC/C=C\CCCCCCCC(=O)OC[C@H](COP(=O)([O-])OCC[NH3+])OC(=O)CCCCCCC/C=C\CCCCCCCC
- H2O [water]: CHEBI:15377; formula H2O, charge 0; SMILES O
Right side:
- phosphoethanolamine [O-phosphonatoethanaminium(1−)]: CHEBI:58190; formula C2H7NO4P, charge -1; SMILES [NH3+]CCOP(=O)([O-])[O-]
- 1,2-di-(9Z-octadecenoyl)-sn-glycerol [1,2-dioleoyl-sn-glycerol]: CHEBI:52333; formula C39H72O5, charge 0; SMILES CCCCCCCC/C=C\CCCCCCCC(=O)OC[C@H](CO)OC(=O)CCCCCCC/C=C\CCCCCCCC
- H(+) [hydron]: CHEBI:15378; formula H, charge 1; SMILES [H+]
Reaction SMILES (left to right): CCCCCCCC/C=C\CCCCCCCC(=O)OC[C@H](COP(=O)([O-])OCC[NH3+])OC(=O)CCCCCCC/C=C\CCCCCCCC.[H]O[H]>>[NH3+]CCOP(=O)([O-])[O-].CCCCCCCC/C=C\CCCCCCCC(=O)OC[C@H](CO)OC(=O)CCCCCCC/C=C\CCCCCCCC.[H+]
Status: approved, chemically balanced.
Specific form of: a 1,2-diacyl-sn-glycero-3-phosphoethanolamine + H2O = phosphoethanolamine + a 1,2-diacyl-sn-glycerol + H(+) (RHEA:78951)

Enzymes curated in Swiss-Prot (5 proteins, 5 organisms):
- Homo sapiens (Human): SGMS2, Phosphatidylcholine:ceramide cholinephosphotransferase 2 (Q8NHU3; physiological direction left-to-right; experimental; PMID:39510177)
- Listeria monocytogenes serovar 1/2a (strain ATCC BAA-679 / EGD-e): plcB, Phospholipase C (P33378; physiological direction left-to-right; experimental; PMID:8331063)
- Macaca fascicularis (Crab-eating macaque) (Cynomolgus monkey): SGMS2, Phosphatidylcholine:ceramide cholinephosphotransferase 2 (Q4R763; physiological direction left-to-right; by similarity)
- Mus musculus (Mouse): Sgms2, Phosphatidylcholine:ceramide cholinephosphotransferase 2 (Q9D4B1; physiological direction left-to-right; by similarity)
- Rattus norvegicus (Rat): Sgms2, Phosphatidylcholine:ceramide cholinephosphotransferase 2 (Q4JM44; physiological direction left-to-right; by similarity)

Literature: PMID:8331063
